Regulated entity: GPR132
Type: protein
Organism: Homo sapiens
Identifier: Q9UNW8
Protein name: Probable G protein-coupled receptor 132

Curated causal relations that act on it:
9-HODE (chemical) up-regulates the activity of GPR132 by chemical activation.
  Evidence (PMID 31160049; Homo sapiens, HEK-293A cell; Ligand-GPCR dataset): Here we systematically quantified ligand-induced interactions between 148 GPCRs and all 11 unique G alpha subunit C-termini. For each receptor, we probed chimeric G alpha subunit activation via a transforming growth factor-alpha (TGF alpha) shedding response in HEK293 cells lacking endogenous Gq/11- and G12/13- signaling.   We defined positive coupling if any member of the subfamily scored LogRAi ≥ -1 and negative coupling if all of the members scored LogRAi < -1 (Figure 3A-B). ROC analysis gives AUC = 0.78 (Figure S4A) when considering high-confidence known coupling data and suggested a threshold of LogRAi ≥ -1.0 for defining true couplings.   The score associated to this interaction has a LogRAi ≥ -1.0.